NTN1 mutation
KEGG variant 9423v1, Homo sapiens
Type: Loss of function
Gene: NTN1  netrin-1 precursor

## Variations
- mutations; OmimVar: 601614

## Networks
- Cytoskeleton in neurons (nt06541)
- IgSF CAM signaling (nt06546)

## Diseases
- Congenital mirror movements (H01287)

## References
- Meneret A et al. Mutations in the netrin-1 gene cause congenital mirror movements. J Clin Invest 127:3923-3936 (2017) doi:10.1172/JCI95442
- Lai Wing Sun K et al. Netrins: versatile extracellular cues with diverse functions. Development 138:2153-69 (2011) doi:10.1242/dev.044529
- Ahmed G and Shinmyo Y. Multiple Functions of Draxin/Netrin-1 Signaling in the Development of Neural Circuits in the Spinal Cord and the Brain. Front Neuroanat 15:766911 (2021) doi:10.3389/fnana.2021.766911
